Pathway figure: Molecular Mechanisms Leading from Periodontal Disease to Cancer
Paper: Molecular Mechanisms Leading from Periodontal Disease to Cancer. Bartosz Kamil Sobocki, et al. Int J Mol Sci. 2022 Jan;23(2):970. PMC8778447, F1
Candidate Homo sapiens genes, from OCR of the figure and alias matching: KRAS, BRAF, STAT3, CCND1

Caption: Proposed molecular mechanisms of P. gingivalis and F. nucleatum-mediated tumorigenesis in tumorous and nontumorous cells. Nontumorigenic pathways: (left). P. gingivalis promotes antiapoptosis by activating JAK1/STAT3 and PI3K/AKT prosurvival signaling pathways to inhibit caspase3 (casp3) and activate survivin. P. gingivalis-mediated activation of PI3K/AKT leads to the phosphorylation of Bad at serine residue 136 and its activation results in its dissociation from antiapoptotic Bcl2 and Bcl-XL proteins, which enhances the antiapoptotic effect of the Bcl2 family reflected by the inhibition of apoptotic protein Bax. Furthermore, Bcl-2 and Bcl-XL are upregulated by P. gingivalis gigipain’s adhesin peptide A44, which also inhibits Casp9 activation at early stages. Inhibition of Bax impedes cytochrome c (cytc) release from the mitochondria and blocks the cleavage of casp9 and subsequent activation of effector caspase3, which obstructs the mitochondrial intrinsic apoptotic pathway. P. gingivalis inhibits P2X7 receptor (P2X7R)/NADPH oxidase-mediated ROS production and subsequent apoptosis by blocking extracellular ATP (eATP) ligation to P2X7R through its ATP-scavenging enzyme, nucleoside diphosphate kinase (NDK). Additionally, P. gingivalis induces antioxidant responses by increasing glutathione (GSH) levels intracellularly possibly by upregulating the uncoupling protein 2 (UCP2). Carcinogenic pathways: (right). P. gingivalis activates protease-activated receptor 4 (PAR4), which in turn activates the ERK1/2/Ets1 and p38/Hsp27 pathways resulting in pro-MMP9 production. P. gingivalis’s activation of PAR2 can mediate pro-MMP9 production via the NF-kB pathway. The cleaved active form of pro-MMP9 is MMP9. Metalloproteinase (MMP) families are involved in ECM and basement membrane degradation and enhance invasion in neoplastic cells. P. gingivalis through its virulent factor, a cysteine protease termed gingipain, can cleave pro-MMP9 into its active form MMP9. Gingipains consist of arginine-specific protease A (RgpA) and B (RgpB) and a lysine-specific protease (Kgp), which are responsible for the cleavage of pro-MMP9 into MMP9. Apple polyphenol (AP), hop bract polyphenol (HBP) and high-molecular weight HBP (HMW-HBP) are polyphenols that can inhibit the proteolytic activity of gingipains and can inhibit the PAR2/NF-kB release of pro-MMP9. Thus, P. gingivalis promotes invasion through gingipain-mediated activation of MMP9. F. nucleatum’s virulent factor FadA binds to the extracellular domain 5 (EC5) of E-cadherin receptor and activates β-catenin that stimulate cyclin D1 and Myc upregulation and binds to T-cell factor/lymphoid enhancer factor (TCF/LEF) to stimulate the secretion of Wnt7a, Wnt7b and Wnt9a, all of which promote cellular growth and proliferation. β-catenin enhances the production of cytokines IL-6, IL-8 and IL-18 and NF-kB1/2 and promotes inflammation, an optimal microenvironment for the prosperity of cancerous cells. F. nucleatum and P. gingivalis can activate toll-like receptor 2 (TLR2) and mediate TNF-α and IL-6 cytokine production via the TLR2-NF-kB pathway. IL-6 stimulates the activation of the IL-6 receptor (IL-6R), which in turn activates STAT3, known to ultimately upregulate the production of cyclin D1 and promote cellular proliferation.
